MNXR135922: phosphatidylethanolamine transport via ABC system (n-C18:1, periplasm)

Reaction: phosphatidylethanolamine dioctadec-11-enoyl (MNXM162770) [side 1] + H(+) (MNXM1) [side 2] + ADP (MNXM40333) [side 2] + phosphate (MNXM9) [side 2] = phosphatidylethanolamine dioctadec-11-enoyl (MNXM162770) [side 2] + ATP (MNXM3) [side 2] + H2O (WATER) [side 2]
Mass and charge balanced. Transport between compartments.
Compounds:
- phosphatidylethanolamine dioctadec-11-enoyl (MNXM162770; seedM:cpd15534)
- H(+) (MNXM1; mnx:PROTON), H, charge 1, SMILES [H+]
- ADP (MNXM40333; chebi:456216), C10H12N5O10P2, charge -3, SMILES NC1=NC=NC2=C1N=CN2[C@@H]1O[C@H](COP(=O)([O-])OP(=O)([O-])[O-])[C@@H](O)[C@H]1O
- phosphate (MNXM9; chebi:43474), HO4P, charge -2, SMILES [H]OP(=O)([O-])[O-]
- ATP (MNXM3; chebi:30616), C10H12N5O13P3, charge -4, SMILES NC1=NC=NC2=C1N=CN2[C@@H]1O[C@H](COP(=O)([O-])OP(=O)([O-])OP(=O)([O-])[O-])[C@@H](O)[C@H]1O
- H2O (WATER; mnx:WATER), H2O, charge 0, SMILES [H]O[H]

The same reaction in each source database:
- ModelSEED rxn09079 (phosphatidylethanolamine transport via ABC system (n-C18:1, periplasm); PE181abcpp; phosphatidylethanolamine transport via ABC system (n-C18:1)): H2O [inside] + ATP [inside] + phosphatidylethanolamine dioctadec-11-enoyl [inside] = ADP [inside] + Phosphate [inside] + H+ [inside] + phosphatidylethanolamine dioctadec-11-enoyl [outside]
